Type: complex
Organism: Homo sapiens

Targets:
- [this complex] up-regulates the quantity of tRNA(Ala) (small molecule) by chemical modification. PMID 30454648
- [this complex] up-regulates the quantity of tRNA(Arg) (small molecule) by chemical modification. PMID 30454648
- [this complex] up-regulates the quantity of tRNA(Asn) (small molecule) by chemical modification. PMID 30454648
- [this complex] up-regulates the quantity of tRNA(Asp) (small molecule) by chemical modification. PMID 30454648
- [this complex] up-regulates the quantity of tRNA(Cys) (small molecule) by chemical modification. PMID 30454648
- [this complex] up-regulates the quantity of tRNA(Gln) (small molecule) by chemical modification. PMID 30454648
- [this complex] up-regulates the quantity of tRNA(Glu) (small molecule) by chemical modification. PMID 30454648
- [this complex] up-regulates the quantity of tRNA(Gly) (small molecule) by chemical modification. PMID 30454648
- [this complex] up-regulates the quantity of tRNA(His) (small molecule) by chemical modification. PMID 30454648
- [this complex] up-regulates the quantity of tRNA(Ile) (small molecule) by chemical modification. PMID 30454648
- [this complex] up-regulates the quantity of tRNA(Leu) (small molecule) by chemical modification. PMID 30454648
- [this complex] up-regulates the quantity of tRNA(Lys) (small molecule) by chemical modification. PMID 30454648
- [this complex] up-regulates the quantity of tRNA(Met) (small molecule) by chemical modification. PMID 30454648
- [this complex] up-regulates the quantity of tRNA(Phe) (small molecule) by chemical modification. PMID 30454648
- [this complex] up-regulates the quantity of tRNA(Pro) (small molecule) by chemical modification. PMID 30454648
- [this complex] up-regulates the quantity of tRNA(Ser) (small molecule) by chemical modification. PMID 30454648
- [this complex] up-regulates the quantity of tRNA(Thr) (small molecule) by chemical modification. PMID 30454648
- [this complex] up-regulates the quantity of tRNA(Trp) (small molecule) by chemical modification. PMID 30454648
- [this complex] up-regulates the quantity of tRNA(Tyr) (small molecule) by chemical modification. PMID 30454648
- [this complex] up-regulates the quantity of tRNA(Val) (small molecule) by chemical modification. PMID 30454648

Regulator: Nucleolar ribonuclease P complex
Identifier: SIGNOR-C571
Members: RPP25, RPP40, POP7, RPP14, POP4, RPP38, RPP30, RPP21, POP1, POP5